Pathway: gluconeogenesis
Organism: Pseudomonas aeruginosa (strain ATCC 15692 / DSM 22644 / CIP 104116 / JCM 14847 / LMG 12228 / 1C / PRS 101 / PAO1)

Class: Carbohydrate biosynthesis

Member: Fructose-1,6-bisphosphatase class 1, gene fbp (PA5110), UniProt Q9HU73, EC 3.1.3.11
  beta-D-fructose 1,6-bisphosphate + H2O = beta-D-fructose 6-phosphate + phosphate [RHEA:11064]
  Cofactors: Mg(2+)
  Location: Cytoplasm
  Evidence for the pathway: by sequence model
Member: Phosphoenolpyruvate carboxykinase (ATP), gene pckA (PA5192), UniProt Q9HTZ7, EC 4.1.1.49
  oxaloacetate + ATP = phosphoenolpyruvate + ADP + CO2 [RHEA:18617]
  Cofactors: Mn(2+)
  Location: Cytoplasm
  Evidence for the pathway: by sequence model
Member: Glucose-6-phosphate isomerase, gene pgi (PA4732), UniProt Q9HV67, EC 5.3.1.9
  alpha-D-glucose 6-phosphate = beta-D-fructose 6-phosphate [RHEA:11816]
  Location: Cytoplasm
  Evidence for the pathway: by sequence model
Member: Triosephosphate isomerase, gene tpiA (PA4748), UniProt Q9HV51, EC 5.3.1.1
  D-glyceraldehyde 3-phosphate = dihydroxyacetone phosphate [RHEA:18585]
  Location: Cytoplasm
  Function: Involved in the gluconeogenesis. Catalyzes stereospecifically the conversion of dihydroxyacetone phosphate (DHAP) to D-glyceraldehyde-3-phosphate (G3P).
  Evidence for the pathway: by sequence model
